decaprenylphosphoryl-beta-D-5-ribose (cpd15948) in ModelSEED biochemistry

formula C55H90O8P, charge -1, mass 909.0

BiGG decdr_tb

Formed in:
- H2O + decaprenylphosphoryl-beta-D-5-phosphoribose <=> Phosphate + decaprenylphosphoryl-beta-D-5-ribose (rxn10786)
Consumed in:
- decaprenylphosphoryl-beta-D-5-ribose <=> decaprenylphosphoryl-beta-D-arabinofuranose (rxn10787)